Organism: Enterobacter sp. (strain 638)

Sub-pathway: D-ribulose 5-phosphate from D-glucose 6-phosphate (oxidative stage)
Step 2 of 3: 6-phosphogluconolactonase, gene pgl (Ent638_1258), UniProt A4W8A9, EC 3.1.1.31
  6-phospho-D-glucono-1,5-lactone + H2O = 6-phospho-D-gluconate + H(+) [RHEA:12556]
  Evidence for the pathway: by sequence model

Pathway: pentose phosphate pathway (carbohydrate degradation) in Enterobacter sp. (strain 638).
